Man5-GlcNAc3-Xyl-Proteins (cpd37225) in ModelSEED biochemistry

formula C63H104N5O46R2, charge 1; SMILES *[NH2+][C@@H](CC(=O)N[C@@H]1O[C@H](CO)[C@@H](O[C@@H]2O[C@H](CO)[C@@H](O[C@@H]3O[C@H](CO[C@H]4O[C@H](CO[C@H]5O[C@H](CO)[C@@H](O)[C@H](O)[C@@H]5O)[C@@H](O)[C@H](O[C@H]5O[C@H](CO)[C@@H](O)[C@H](O)[C@@H]5O)[C@@H]4O)[C@@H](O)[C@H](O[C@H]4O[C@H](CO)[C@@H](O)[C@H](O)[C@@H]4O[C@@H]4O[C@H](CO)[C@@H](O)[C@H](O)[C@H]4NC(C)=O)[C@@H]3O[C@@H]3OC[C@@H](O)[C@H](O)[C@H]3O)[C@H](O)[C@H]2NC(C)=O)[C@H](O)[C@H]1NC(C)=O)C(*)=O

Synonyms: Man5GlcNAc3Xyl-[protein]; a beta-D-GlcNAc-(1->2)-alpha-D-Man-(1->3)-[alpha-D-Man-(1->3)-[alpha-D-Man-(1->6)]-alpha-D-Man-(1->6)]-[beta-D-Xyl-(1->2)]-beta-D-Man-(1->4)-beta-D-GlcNAc-(1->4)-alpha-D-GlcNAc-N-Asn-[protein]

MetaCyc Man5-GlcNAc3-Xyl-Proteins

Formed in:
- UDP-xylose + Mannosyl5-N-acetyl-glucosamine2-R <=> UDP + H+ + Man5-GlcNAc3-Xyl-Proteins (rxn41434)
Consumed in:
- 2 H2O + Man5-GlcNAc3-Xyl-Proteins <=> 2 alpha-D-Mannose + Man3-GlcNAc3-Xyl-Proteins (rxn43284, EC 3.2.1.114)